# LOC510904 protein (gene LOC510904, UniProt A6QPP6, BMDBP01745)

Organism: Bos taurus
Type: enzyme
General function: Amino acid transport and metabolism

## Associated metabolites
trans-Aconitic acid